Moxisylyte
Danio rerio, Comparative Toxicogenomics Database, MeSH D013948

Moxisylyte results in increased expression of mRNA:
- vtg1 (PMID 19371759)

Moxisylyte results in increased expression of protein:
- vtg1 (PMID 19371759)
